Causal activity model. Organism: Danio rerio.

1. activity of ift88 [mutant phenotype: PMID 39671305]
   is causally upstream of or within intraciliary transport [mutant phenotype: PMID 39671305]

Gene products: ift88

Model: Intraflagellar particle transport enabled by ift88 Drer